Putative 2-hydroxyglutarate-based glutamate fermentation pathway in A
Draft genome sequences of two bacterial type strains isolated from a methanogenic bioreactor: Ruminiclostridium sufflavum DSM 19573T and Anaerosphaera aminiphila DSM 21120T. James Cusack, et al. Microbiol Resour Announc. 2025 Sep;14(9). PMC12424348, F1

Putative 2-hydroxyglutarate-based glutamate fermentation pathway in A. aminiphila DSM 21120T. (A) 2-hydroxyglutarate pathway, with green circles indicating the presence of putative genes encoding pathway enzymes. 1. Glutamate dehydrogenase, Joint Genome Institute (JGI) Gene ID 2587768148; 2. 2-oxoglutarate reductase, JGI Gene IDs 2587768177 and 2587768289; 3. glutaconate CoA-transferase, JGI Gene IDs 2587769252 (subunit A) and 2587769253 (subunit B); 4. 2-hydroxyglutaryl-CoA dehydratase, JGI Gene IDs 2587769256 (subunit alpha) and 2587769257 (subunit beta); 5. glutaconyl-CoA decarboxylase, JGI Gene IDs 2587769254 (subunit alpha), 2587769249 (subunit delta), and 2587769250 (subunit gamma); 6. butanoyl-CoA dehydrogenase, JGI Gene ID 2587768393; 7. butanoyl-CoA transferase. JGI Gene ID 2587768328. (B) A series of consecutive A. aminiphila DSM 21120T operons containing genes encoding putative glutamate fermentation pathway enzymes, as indicated
